Ortholog: neural cell adhesion molecule
KEGG ortholog K06491
Symbol: NCAM, CD56

## Pathways
  Virion - Ebolavirus, Lyssavirus and Morbillivirus (map03265)
  Cell adhesion molecules (map04514)
  IgSF CAM signaling (map04517)
  Prion disease (map05020)

## Functional classification
  KEGG Orthology (KO) > Brite Hierarchies > Protein families: genetic information processing > Membrane trafficking
  KEGG Orthology (KO) > Brite Hierarchies > Protein families: signaling and cellular processes > Cell adhesion molecules
  KEGG Orthology (KO) > Brite Hierarchies > Protein families: signaling and cellular processes > CD molecules
  KEGG Orthology (KO) > Brite Hierarchies > Protein families: signaling and cellular processes > Glycosaminoglycan binding proteins
  KEGG Orthology (KO) > Brite Hierarchies > Protein families: signaling and cellular processes > Glycosylphosphatidylinositol (GPI)-anchored proteins
  KEGG Orthology (KO) > Brite Hierarchies > Protein families: signaling and cellular processes > Lectins
  Membrane trafficking > Exocytosis > Tethering complex > Exocyst complex assembly proteins
  Cell adhesion molecules > Immunoglobulin superfamily > NCAM1/2
  CD molecules > Proteins
  Glycosaminoglycan binding proteins > Heparan sulfate / Heparin > Adhesion molecules of cell surface
  Glycosylphosphatidylinositol (GPI)-anchored proteins > Others
  Lectins > I-type lectins (Siglecs)

## Genes in model organisms
  Homo sapiens (human): NCAM1, NCAM2
  Mus musculus (house mouse): Ncam1, Ncam2
  Drosophila melanogaster (fruit fly): Fas2
  Rattus norvegicus (rat): Ncam1, Ncam2
  Danio rerio (zebrafish): ncam2b, ncam1b, ncam1a, ncam2a

## References
  Barton CH et al. Complete sequence and in vitro expression of a tissue-specific phosphatidylinositol-linked N-CAM isoform from skeletal muscle. Development 104:165-73 (1988) PMID:3253057
  Lanier LL et al. Molecular and functional analysis of human natural killer cell-associated neural cell adhesion molecule (N-CAM/CD56). J Immunol 146:4421-6 (1991) PMID:1710251
  Takahashi S et al. Neural cell adhesion molecule 2 as a target molecule for prostate and breast cancer gene therapy. Cancer Sci 102:808-14 (2011) doi:10.1111/j.1349-7006.2011.01855.x
